Mental Illness and Amyloid: A Scoping Review of Scientific Evidence over the Last 10 Years (2011 to 2021)
Mental Illness and Amyloid: A Scoping Review of Scientific Evidence over the Last 10 Years (2011 to 2021). Gianluca Pandolfo, et al. Brain Sci. 2021 Oct;11(10):1352. PMC8534102, F3

Hypothetical role of APP in the pathogenesis of mental illness, with differences among three of the major mental disorders. The process of neuroinflammation, which led to an altered APP metabolism, might be made up of different pathways for each mental pathology. Thus, whereas in schizophrenia, the pathway could be an alteration in BACE1 and in bipolar disorder it could be a response to neurotoxicity, depression might be influenced by two distinct ways—a neurodegenerative pathway (similar to AD) and an unknown pathway (different from AD).

Automatic matches of the figure's words to Homo sapiens gene names (unchecked): BACE1, APP, AN
